# RNA polymerase II-associated protein 1 (PAF1, UniProt P38351)

Organism: Saccharomyces cerevisiae S288C

## Function
The PAF1 complex is a multifunctional complex. Involved in transcription initiation via genetic interactions with TATA-binding proteins. Involved in elongation. It regulates 3'-end formation of snR47 by modulating the recruitment or stable association of NRD1 and NAB3 with RNA polymerase II. Also has a role in transcription-coupled histone modification. Required for activation of the RAD6/UBC2-BRE1 ubiquitin ligase complex, which ubiquitinates histone H2B to form H2BK123ub1. Also required for the methylation of histone H3 by the COMPASS complex to form H3K4me, by SET2 to form H3K36me, and by DOT1 to form H3K79me. RNA polymerase II associated protein important for transcription of a subset of genes. Required for both positive and negative regulation. Negatively regulates MAK16 expression. Also required for efficient CLN2 transcription in late G1 and may be involved in transcription of galactose-inducible genes. - UniProt

## Regulation
Mitogen-activated protein kinase SLT2/MPK1 activates (+) RNA polymerase II-associated protein 1
Protein MLP1 activates (+) RNA polymerase II-associated protein 1